One subsystem of Larocque2014 - Clostridium metabolic network reconstruction (BioModels MODEL1407050000), a genome-scale metabolic model of Clostridioides difficile 630: 7 reactions.

1. butanoyl-CoA dehydrogenase (FAD), EC 1.3.8.1
   FAD + butanoyl-CoA ⇌ FADH2 + crotonoyl-CoA  (cytosol)

2. enoyl-CoA hydratase, EC 4.2.1.17, 4.2.1.55
   (S)-3-hydroxybutanoyl-CoA ⇌ H2O + crotonyl-CoA  (cytosol)

3. 3-hydroxyacyl-CoA dehydrogenase, EC 1.1.1.35
   NAD+ + (S)-3-hydroxybutanoyl-CoA ⇌ NADH + H+ + acetoacetyl-CoA  (cytosol)

4. acetyl-CoA C-acetyltransferase, EC 2.3.1.9
   CoA + acetoacetyl-CoA ⇌ 2 acetyl-CoA  (cytosol)

5. Beta-Oxidation of Palmitoyl-CoA, EC 4.2.1.17, 1.1.1.35, 2.3.1.16
   7 CoA + 7 H2O + 7 NAD+ + long-chain acyl-CoA + 7 FADH2 → 8 acetyl-CoA + 7 NADH + 7 H+ + 7 FAD  (cytosol)

6. (S)-3-Hydroxybutanoyl-CoA 3-epimerase, EC 5.1.2.3
   (S)-3-hydroxybutanoyl-CoA ⇌ (R)-3-Hydroxybutanoyl-CoA  (cytosol)

7. acyl-CoA hydrolase, EC 3.1.2.20
   H2O + (R)-3-Hydroxybutanoyl-CoA → CoA + H+ + (R)-3-hydroxybutanoate  (cytosol)

Subsystem: Fatty acid degradation